CAMP signaling pathway and morphogenesis in four selected basidiomycetes
5'-Serial Analysis of Gene Expression studies reveal a transcriptomic switch during fruiting body development in Coprinopsis cinerea. Chi Keung Cheng, et al. BMC Genomics. 2013;14:195-195. PMC3606632, Figure 5

The cAMP signaling pathway and morphogenesis in four selected basidiomycetes. The cAMP signaling pathway in four basidiomycetes Ustilago maydis, Cryptococcus neoformans, Schizophyllum commune and C. cinerea (adapted from Lengeler et al., 2000 and Palmer and Horton, 2006). The G-protein-coupled receptor had only been identified in C. neoformans. G-protein α: “cAMP-type” alpha subunit of the heterotrimeric G-protein. PKA: protein kinase A. Proteins with activating functions are colored in green, and proteins with known/putative repressive functions are colored in red.
